MNXR193478: reaction in the MetaNetX namespace

Reaction: GDP + alpha-D-Man-(1->2)-beta-D-Man-(1->3)-GlcNAc-PP-undecaprenol + H(+) = GDP-alpha-D-mannose + beta-D-Man-(1->3)-GlcNAc-PP-Und
Mass and charge balanced.
Compounds:
- GDP (MNXM1103285; chebi:58189), C10H12N5O11P2, charge -3, SMILES NC1=NC2=C(N=CN2[C@@H]2O[C@H](COP(=O)([O-])OP(=O)([O-])[O-])[C@@H](O)[C@H]2O)C(=O)N1
- alpha-D-Man-(1->2)-beta-D-Man-(1->3)-GlcNAc-PP-undecaprenol (MNXM1132502; metacycM:CPD-23757), C75H123NO22P2, charge -2, SMILES CC(=O)N[C@H]1[C@@H](OP(=O)([O-])OP(=O)([O-])OC/C=C(/C)CC/C=C(/C)CC/C=C(/C)CC/C=C(/C)CC/C=C(/C)CC/C=C(/C)CC/C=C(/C)CC/C=C(/C)CC/C=C(\C)CC/C=C(\C)CCC=C(C)C)O[C@H](CO)[C@@H](O)[C@@H]1O[C@@H]1O[C@H](CO)[C@@H](O)[C@H](O)[C@@H]1O[C@H]1O[C@H](CO)[C@@H](O)[C@H](O)[C@@H]1O
- H(+) (MNXM1; mnx:PROTON), H, charge 1, SMILES [H+]
- GDP-alpha-D-mannose (MNXM1104188; chebi:57527), C16H23N5O16P2, charge -2, SMILES NC1=NC2=C(N=CN2[C@@H]2O[C@H](COP(=O)([O-])OP(=O)([O-])O[C@H]3O[C@H](CO)[C@@H](O)[C@H](O)[C@@H]3O)[C@@H](O)[C@H]2O)C(=O)N1
- beta-D-Man-(1->3)-GlcNAc-PP-Und (MNXM1132501; metacycM:CPD-23756), C69H113NO17P2, charge -2, SMILES CC(=O)N[C@H]1[C@@H](OP(=O)([O-])OP(=O)([O-])OC/C=C(/C)CC/C=C(/C)CC/C=C(/C)CC/C=C(/C)CC/C=C(/C)CC/C=C(/C)CC/C=C(/C)CC/C=C(/C)CC/C=C(\C)CC/C=C(\C)CCC=C(C)C)O[C@H](CO)[C@@H](O)[C@@H]1O[C@@H]1O[C@H](CO)[C@@H](O)[C@H](O)[C@@H]1O
EC numbers: 2.4.1

The same reaction in each source database:
- MetaCyc RXN-21867: GDP-alpha-D-mannose + beta-D-Man-(1->3)-GlcNAc-PP-Und => GDP + alpha-D-Man-(1->2)-beta-D-Man-(1->3)-GlcNAc-PP-undecaprenol + H+
